Text mining of the figure suggests these Homo sapiens genes: STAT1, STAT2, STAT6, STAT5B, CISH, STAT5A, STAT4, JAK1, JAK2, STAT3, TYK2, JAK3

Caption: Negative regulation of cytokine signalling. Cytokine signalling is attenuated by tyrosine phosphatases (PTPases), which dephosphorylate Janus kinases (Jaks), cytokine receptors and signal transducers and activators of transcription (STATs); several PTPases have been implicated in these functions. In addition, a family of protein inhibitors of STATs (PIAS) has also been shown to antagonise the action of these transcription factors. Finally, a family of cytokine inducible regulators of the Jak-STAT pathway, suppressors of cytokine signalling (SOCS proteins) has also been identified. In principle, activators, inducers, or mimics of the negative regulators of cytokine might also be useful as novel immunosuppressants.
Paper: Targeting the Jak/STAT pathway for immunosuppression. J O'Shea. Ann Rheum Dis. 2004 Nov;63(Suppl 2):ii67-ii71. PMC1766780, Figure 4
Pathway figure: Negative regulation of cytokine signalling
